heme b biosynthesis I (aerobic)

Organism: Arabidopsis thaliana
Source: AraCyc PMN 17

Identifier: HEME-BIOSYNTHESIS-II
Pathway class: Heme b Biosynthesis
Part of: superpathway of proto-and siroheme biosynthesis; superpathway of heme b biosynthesis from glutamate
Linked pathways: protoporphyrin IX -> 3,8-divinyl-chlorophyllide a biosynthesis (from uroporphyrinogen-III) I (aerobic, light-dependent); protoheme -> protoheme + (2E,6E)-farnesyl pyrophosphate + H2O => ferroheme o + pyrophosphate; uroporphyrinogen-III -> siroheme biosynthesis -> uroporphyrinogen-III I (from glutamate)
References: PMID 13680202, 12177321, 16093570, 17416636, 9006913, 8982084, 20823222

Summary:
Supporting evidence for this pathway in Arabidopsis thaliana col: This pathway is on the list of Common Viridiplantae Pathways (CVP) generated for the COMET project, which includes pathways that are thought to be present in all or most Viridiplantae species including algae. All UPP pathways are automatically imported into databases regardless of Pathologic predictions. Summary from MetaCyc: General Background Heme (protoheme, heme b) is an iron-containing prosthetic group found in many essential proteins including cytochromes and heme-containing globins. In addition to its role in oxidative metabolism, heme also functions as a regulatory molecule in transcription, translation, protein targeting, protein stability, and cellular differentiation. Heme is a porphyrin member of the cyclic tetrapyrroles. Even though it is biosynthesized as heme b, different derivatives of protoheme can be formed that differ in modifications to the porphyrin ring, including how it is bound to the protein, such as heme o, heme a, heme c, and heme d. About This Pathway This pathway describes the common aerobic route for heme b biosynthesis. This pathway involves the enzymes coproporphyrinogen III oxidase and SGL_RS03055-MONOMER, which require moelecular oxygen for their respective reactions. There are several types of protoporphyrinogen oxidases: in most eukaryotes and many aerobic or facultative bacteria, such as Firmicutes, the enzyme is a FAD-dependent ~55 kDa protein encoded by the BSU10140 gene. A number of γ-proteobacteria, including Escherichia coli, have another type of oxidase, a 21 kDa protein encoded by the EG11485 gene. Most archaea and many other bacteria, including the majority of cyanobacteria, have a third version of the enzyme, a 24 kDa protein encoded by SGL_RS03055 [PMID 20823222].

Reactions in order:
1. uroporphyrinogen-III + 4 H+ => coproporphyrinogen III + 4 CO2 (EC 4.1.1.37; UROGENDECARBOX-RXN)
   enzyme: uroporphyrinogen decarboxylase, encoded by AT3G14930
2. coproporphyrinogen III + dioxygen + 2 H+ => protoporphyrinogen IX + 2 CO2 + 2 H2O (EC 1.3.3.3; RXN0-1461)
   enzyme: coproporphyrinogen III oxidase, encoded by HEMF1 (AT1G03475); evidence: PMID 16244444, 1148187. Note: The Arabidopsis thaliana gene HEMF1 was heterologously expressed into the hemF Saccharomyces cerevisiae mutant strain lacking endogenous coproporphyrinogen III oxidase activity, and was shown to fully complement the mutation.
   enzyme: coproporphyrinogen oxidase, encoded by AT4G03205
3. protoporphyrinogen IX + 3 dioxygen => protoporphyrin IX + 3 hydrogen peroxide (EC 1.3.3.4; PROTOPORGENOXI-RXN)
   enzyme: protoporphyrinogen oxidase, encoded by AT5G14220
   enzyme: protoporphyrinogen oxidase, encoded by PPOX (AT4G01690); inhibited by acifluorfen; evidence: PMID 8982084. Note: The Arabidopsis thaliana gene PPOX was heterologously expressed into the hemG E. coli mutant strain lacking the endogenous protoporphyrinogen oxidase enzyme, and was shown to fully complement the mutation [PMID 8982084].
4. protoporphyrin IX + Fe2+ <=> protoheme + 2 H+ (EC 4.98.1.1; PROTOHEMEFERROCHELAT-RXN)
   enzyme: ferrochelatase, encoded by AT2G30390; evidence: PMID 11602264, 9753778, 17416636, 12374307. Note: The cDNA encoding ferrochelatase II (FC2), one out of two ferrochelatases found in the genome of Arabidopsis thaliana has been isolated and partially characterized. FC2 catalyzes the last step of the heme biosynthesis, i.e. the insertion of ferrous iron into protoporphyrin IX to form protoheme. The molecular function could be confirmed by functional complementation of a yeast mutant lacking ferrochelatase activity [PMID 9753778]. FC2 has been demonstrated to be located in chloroplasts [PMID 11602264] more specifically in the thylakoid, the stroma and the envelope [PMID 9753778]. Ferrochelatase 2 is expressed in aerial and green tissues of the plant, but not in roots [PMID 12374307]. The difference in expression pattern and localization between the two ferrochelatases has been interpreted as a division of the corresponding function. FC2 has been shown to be correlated with the entry enzyme of the uroporphyrinogen-III I (from glutamate), i.e. glutamyl-tRNA reductase (HEMA1) and is involved under normal conditions in heme biosynthesis in photosynthetic tissues. However, under oxidative stress, FC2 together with HEMA1 is down-regulated and their function is partly adopted by the other pair of ferrochelatase and glutamyl-tRNA reductase FC1 and HEMA 2 [PMID 17416636].
   enzyme: ferrochelatase, encoded by AT5G26030; evidence: PMID 8175771, 11602264, 9753778, 12374307, 17416636. Note: The cDNA encoding ferrochelatase I (FC1), one out of two ferrochelatases found in the genome of Arabidopsis thaliana has been isolated and partially characterized. FC1 catalyzes the last step of the heme biosynthesis, i.e. the insertion of ferrous iron into protoporphyrin IX to form protoheme. The molecular function could be confirmed by functional complementation of a yeast mutant lacking ferrochelatase activity [PMID 8175771]. FC1 has been demonstrated to be located in chloroplasts [PMID 11602264] more specifically in the thylakoid and the envelope [PMID 9753778]. Ferrochelatase 1 is expressed in all tissues of the plant, especially high in roots and flowers [PMID 12374307]. The difference in expression pattern and localization between the two ferrochelatases has been interpreted as a division of the corresponding function. FC1 has been shown to be co-expressed with the entry enzyme of the uroporphyrinogen-III I (from glutamate), i.e. glutamyl-tRNA reductase (HEMA2) and is involved under normal conditions in heme biosynthesis in non-photosynthetic tissues. However, under oxidative stress, FC1 together with HEMA2 is induced in photosynthetic tissues and contributes to heme supply for defensive hemoproteins such as cytochrome P450's [PMID 17416636].
   enzyme: protoporphyrin ferrochelatase, encoded by AT4G03240

Genes (11): HEME1, LIN2, hemf2, HEMG2, PPOX, FC2, FC1, FH, AT3G04650, AT1G56000, HEME2
